AGRN (agrin)
Signalling relations curated in SPIKE. Organism: Homo sapiens.

- Interacts with: GFI1B (IP) [PMID 16713569]; ATN1 (IP) [PMID 16713569]; PDIA3 (IP) [PMID 17170699]